Curated chemical-gene interactions, Comparative Toxicogenomics Database
Organism: Mus musculus

The compound results in increased expression of protein:
- Grin2a (PMID 33609567)

Interactions in context:
- the compound inhibits the reaction [Morphine results in increased expression of CREB1 protein] (PMID 33609567)
- the compound inhibits the reaction [Morphine results in increased phosphorylation of MAPK1 protein] (PMID 33609567)
- the compound inhibits the reaction [Morphine results in increased phosphorylation of MAPK3 protein] (PMID 33609567)

Compound: suvorexant (MeSH C551624)
